# Aps, CG6391 gene product from transcript CG6391-RC (Drosophila melanogaster)

Lipid-related gene in the LIPID MAPS Proteome Database (LMP008821). Gene ID 39226. UniProt Q7JVG2.

Synonyms: anon-WO0118547.266; CG6391; Dmel\CG6391
Map Location: 67F1-67F1
Similarity: Belongs to the Nudix hydrolase family.
GO function: diphosphoinositol-polyphosphate diphosphatase activity (IDA); inositol-1,5-bisdiphosphate-2,3,4,6-tetrakisphosphate 1-diphosphatase activity (IEA); inositol-1,5-bisdiphosphate-2,3,4,6-tetrakisphosphate 5-diphosphatase activity (IEA); inositol-1-diphosphate-2,3,4,5,6-pentakisphosphate diphosphatase activity (IEA); inositol-3,5-bisdiphosphate-2,3,4,6-tetrakisphosphate 5-diphosphatase activity (IEA); inositol-3-diphosphate-1,2,4,5,6-pentakisphosphate diphosphatase activity (IEA); inositol-5-diphosphate-1,2,3,4,6-pentakisphosphate diphosphatase activity (IEA); inositol diphosphate tetrakisphosphate diphosphatase activity (IEA)
GO process: inositol phosphate metabolic process (IDA); nucleotide metabolic process (IDA)
GO component: cytoplasm (IDA); nucleus (IDA)
Domains: NUDIX hydrolase domain; NUDIX hydrolase domain-like; NUDIX hydrolase, conserved site